CRIPTO (Homo sapiens): relations recorded in Comparative Toxicogenomics Database
Pathway Commons computed the links between genes from records about chemicals. Many just mean that two genes share a chemical or a treatment in the cited papers.

CRIPTO has its state changed by ALDH1A1 [PMID 16954206, 27793605]; ALDH1A2 [PMID 10862743, 12547725, 16166285, 16368932, 16818722, 16954206 and 4 more]; ALDH1A3 [PMID 16207763, 16836633, 16954206, 17473173, 17526768, 18831967 and 1 more]; CYP26A1 [PMID 16954206, 18059332]; CYP26B1 [PMID 16954206, 29379198]; HCAR2 [PMID 16386710, 16954206]; HCAR3 [PMID 16386710, 16954206]; HMOX1 [PMID 16954206, 21660147]; PPARG [PMID 16954206]; PTGDS [PMID 16386710, 16954206]; PTGS1 [PMID 16386710, 16954206]; RDH10 [PMID 16954206, 16982809]; SDR16C5 [PMID 16954206, 27793605].
CRIPTO is affected by 5-fluorouracil [PMID 24737281]; aflatoxin B1 [PMID 30157460]; all-trans-retinoic acid [PMID 16604517, 16954206]; belinostat [PMID 26272509]; bis(2-ethylhexyl) phthalate [PMID 31163220]; bortezomib [PMID 17895889]; copper(II) sulfate [PMID 19549813]; entinostat [PMID 26272509]; ethanol [PMID 28986285]; folic acid [PMID 21867686]; leflunomide [PMID 28988120]; panobinostat [PMID 26272509]; paracetamol [PMID 26690555]; sodium arsenite [PMID 19615344]; sunitinib [PMID 31533062]; trichostatin A [PMID 26272509]; triclosan [PMID 30510588]; urethane [PMID 28818685]; valproic acid [PMID 19136453, 26272509, 29154799]; vorinostat [PMID 26272509].
CRIPTO is in a complex with NR6A1.